EC 3.4.21.5: thrombin (BRENDA) (part 13 of 14)
Reaction: selective cleavage of Arg-/-Gly bonds in fibrinogen to form fibrin and release fibrinopeptides A and B

Application:
- a modified in situ proteolysis approach is applied to specifically remove the His tag by thrombin cleavage during crystallization screening trials. This improves the morphology and diffraction quality of the crystals and allowes the acquisition of high-resolution diffraction data and structure solution; Bos taurus [Plavsa 2018]
- analysis (affinity probe capillary electrophoresis/laser-induced fluorescence polarization assay for detection of human thrombin using a specific aptamer as probe. Monovalent and bivalent cations promoting the formation of a stable G quadruplex conformation in the aptamer may enhance the binding of the aptamer and thrombin, while cations like K+ and Mg2+ cannot stabilize the affinity complex. Without the use of typical cations, a highly sensitive assay of human thrombin was developed with the corresponding detection limits of 4.38×10?19 and 2.94×10?19 mol in mass for standard solution and human serum, respectively); Homo sapiens [Song 2009]
- analysis (conjugation of angiomax to a 5'-amino oligonucleotide and assembly into a two-dimensional DNA lattice for observation of the binding of thrombins to the DNA lattice. Use of the functionalized DNA lattices as a platform for investigation of biomolecular interactions such as drug-protein, protein-protein, DNA-RNA, and DNA-protein interactions in the nano- and subnanoscales); Homo sapiens [Chao 2009]
- analysis (design of an aptamer-based suspension array detection platform for the sensitive, specific and rapid detection of human alpha-thrombin as a model. Thrombin is first recognized by a 29-mer biotinylated thrombin-binding aptamer in solution. Then 15-mer TBA modified magnetic beads capture the former aptamer-thrombin to form an aptamer-thrombin-aptamer sandwich complex. The median fluorescence intensity obtained via suspension array technology is positively correlated with the thrombin concentration. The dynamic quantitative working range of the aptamer-based suspension array is 18.37-554.31 nM, and the coefficients of determination R2 are greater than 0.9975. The lowest detection limit of thrombin is 5.4 nM. The method is highly specific for thrombin without being affected by other analogs and interfering proteins. The recoveries of thrombin spiked in diluted human serum are in the range 82.6-114.2%); Homo sapiens [Liu 2015]
- analysis (detection of enzyme complexed with polyclonal anti-prothrombin antiserum. Enzyme retains enzymatic activity, and binding to antibody may enhance the efficiency of proenzyme activation); Homo sapiens [Pajdak 2004]
- analysis (development of a biosensor for thrombin detection using surface-enhanced Raman spectroscopy. The method utilizes the electrostatic interaction between capture thrombin aptamer and probe crystal violet molecules. Procedure shows a highly specific selectivity and a linear detection of thrombin in the range from 0.1 nM to 10 nM with a detection limit of about 20 pM and realizes the thrombin detection in human blood serum solution directly); Homo sapiens [Hu 2009a]
- analysis (development of a direct and an indirect competitive assay for thrombin by an electrochemical aptamer-based assay coupled to magnetic beads. With the direct competitive assay, when the aptamer is immobilised onto the magnetic beads, a detection limit of 430 nM for thrombin is achieved. A detection limit of 175 nM is obtained by detecting the product of the enzymatic reaction catalysed by thrombin. A sandwich assay reaches a detection limit of 0.45 nM of thrombin); Homo sapiens [Centi 2008]
- analysis (development of a modified electrochemical sandwich model for target protein detection using differential pulse voltammetry. With model target analyte thrombin, the sensor shows a linear response for thrombin in the range 1-60 nM with a detection limit of 0.5 nM); Homo sapiens [Kang 2008]
- analysis (development of an aptamer-based surface enhanced resonance Raman scattering sensor with high sensitivity, specificity, and stability for the detection of human alpha-thrombin. The sensor displays a limit of detection of 100 pM by monitoring the signal change upon the single-step of thrombin binding to immobilized thrombin binding aptamer and specifically discriminates thrombin from other proteins. The sensor can detect 1 nM thrombin in the presence of complex biofluids, such as 10% fetal calf serum, and is sufficiently robust for clinical diagnostic applications); Homo sapiens [Cho 2008]
- analysis (study on the effects of dilution on the thrombin generation process in assessing the clotting function. Anticoagulant pathways are far more affected by dilution than the procoagulant pathways. Plasma dilution causes a loss of sensitivity towards thrombomodulin and activated protein C. At dilutions above 1:12 a second wave of prothrombinase-activity is observed); Homo sapiens [De Smedt 2009]
- biotechnology (fibrin is a biopolymer that has been used in a variety of biomaterial, cell delivery and tissue engineering applications, the enzyme thrombin catalyzes the formation of fibrin microfibrils, which form a three-dimensional mesh in which cells can be directly embedded at the time of gel formation, method development, overview); Rattus norvegicus [Rowe 2007]
- biotechnology (usage of human thrombin in a fibrin glue, method development, thrombin initiates clotting and cross-linking of fibrin from cryoprecipitate to produce an entirely autologous fibrin glue, overview); Homo sapiens [Rock 2007]
- diagnostics (concentrations of active alpha-thrombin, tissue factor-factor VIIa-factor Xa ternary complex, and intrinsic tenase complex with factor X, at specific time windows, can be used to classify acute coronary syndromes to an accuracy of about 87.2%. Such a combination can be used to efficiently assay the coagulation system); Homo sapiens [Arumugam 2016]
- medicine (affinity probe capillary electrophoresis/laser-induced fluorescence polarization assay for detection of human thrombin using a specific aptamer as probe. Monovalent and bivalent cations promoting the formation of a stable G quadruplex conformation in the aptamer may enhance the binding of the aptamer and thrombin, while cations like K+ and Mg2+ cannot stabilize the affinity complex. Without the use of typical cations, a highly sensitive assay of human thrombin was developed with the corresponding detection limits of 4.38×10?19 and 2.94×10?19 mol in mass for standard solution and human serum, respectively); Homo sapiens [Song 2009]
- medicine (because of the essential role of thrombin in the coagulation cascade, achieving the ability to specifically modulate thrombin activity represents a major goal in the development of anticoagulant strategies. Thrombin-binding aptamer (TBA), is a single-stranded 15-mer DNA with the sequence (5'-GGT TGG TGT GGT TGG-3') that binds thrombin with high specificity and affinity. TBA specifically inhibits clot-bound thrombin and reduces arterial thrombus formation. Native TBA consisting of only natural bases is susceptible to nuclease digestion and has a very short half-life in vivo of 108/s. Its binding affinity and selectivity need to be optimized. These optimization efforts are of critical importance in both diagnostic and therapeutic applications. Chemical modification of the DNA aptamer can be used to significantly improve its binding affinity); Homo sapiens [Dolot 2018]
- medicine (beta2-glycoprotein I may regulate thrombin inactivation by heparin cofactor II. The presence of anti-beta2-glycoprotein I antibodies potentiates the protective effect of beta2-glycoprotein I on thrombin and may explain the prothrombic tendency in patients with antiphospholipid syndrome); Homo sapiens [Rahgozar 2008]
- medicine (comparison of anticoagulation response to thrombin inhibitors ximelagatran and warfarin in rats on a normal diet to those on a vitamin K deficient diet. Ximelagatran and warfarin increase prothrombin time, activated partial thromboplastin time and ecarin clotting time in rats on normal diet. Vitamin K deficient diet alone causes modest increases in prothrombin time, activated partial thromboplastin time and ecarin clotting time. The anticoagulant activity of both ximelagatran and warfarin is significantly greater in rats on vitamin K deficient diet compared to those on normal diet. Thrombin activity is reduced by both ximelagatran and warfarin to 58% and 44%, respectively, in rats on normal diet. Thrombin activity is virtually abolished by both drugs in rats on vitamin K deficient diet); Rattus norvegicus [Kamali 2009]
- medicine (comparison of thrombin inhibitors dabigatran and enoxaparin in unilateral total knee arthroplasty patients after surgery. Dabigatran shows inferior efficacy to enoxaparin. Bleeding rates are similar, and no drug-related hepatic illness has been recognized); Homo sapiens [Kashyap 2009]
- medicine (comparison of thrombin inhibitors lepirudin and argatroban for treatment of heparin-induced thrombocytopenia. Adult subjects with a positive anti-heparin platelet factor 4 antibody test and more than 50% decrease in platelet count during the first 30 days of admission over a period of 2 years were included in the study. Subjects treated with a thrombin inhibitor are more likely to experience platelet count recovery, with 87.5% for the lepirudin group and 82.4% for the argatroban group, compared to those who do not receive antithrombin therapy. The thrombosis rate for subjects who do not receive antithrombin therapy after the diagnosis of heparin-induced thrombocytopenia is 26.8%, compared to 8.3% for the lepirudin group and 5.9% for the argatroban group); Homo sapiens [Curzio 2008]
- medicine (development of a biosensor for thrombin detection using surface-enhanced Raman spectroscopy. The method utilizes the electrostatic interaction between capture thrombin aptamer and probe crystal violet molecules. Procedure shows a highly specific selectivity and a linear detection of thrombin in the range from 0.1 nM to 10 nM with a detection limit of about 20 pM and realizes the thrombin detection in human blood serum solution directly); Homo sapiens [Hu 2009a]
- medicine (development of a modified electrochemical sandwich model for target protein detection using differential pulse voltammetry. With model target analyte thrombin, the sensor shows a linear response for thrombin in the range 1-60 nM with a detection limit of 0.5 nM); Homo sapiens [Kang 2008]
- medicine (development of an aptamer-based surface enhanced resonance Raman scattering sensor with high sensitivity, specificity, and stability for the detection of human alpha-thrombin. The sensor displays a limit of detection of 100 pM by monitoring the signal change upon the single-step of thrombin binding to immobilized thrombin binding aptamer and specifically discriminates thrombin from other proteins. The sensor can detect 1 nM thrombin in the presence of complex biofluids, such as 10% fetal calf serum, and is sufficiently robust for clinical diagnostic applications); Homo sapiens [Cho 2008]
- medicine (enzyme activation of factor VIII mutant R372H, occuring in patients with hemophilia A, is about 80fold decreased, resulting in generation of about 6.1 nM factor X4 per min compared to 13 nM for wild-type); Homo sapiens [Nogami 2005a]
- medicine (enzyme inhibitors are used in therapy and prevention of venous and arterial thrombosis, inhibition mode, efficiency and safety, overview); Homo sapiens [Weitz 2003]
- medicine (enzyme is a target for development of inhibitors in antithrombotic therapy); Homo sapiens [Lopez 2003]
- medicine (exogenous oxidative stress, thrombin activation, progression of ageing and type 2 diabetes lead to protein carbonyls formation in platelets, and this modification can be attenuated by antioxidant enzymes); Homo sapiens, Rattus norvegicus, Mesocricetus auratus [Alexandru 2008]
- medicine (exposure to thrombin induces an increase in cytosolic calcium in both anterior and equatorial lens cells. Repeated exposure produces a significant increase in cell coverage in the capsular bag model and increased thymidine incorporation into FHL124 cells. In FHL124 cells, exposure to thrombin induces biphasic increases in the phosphorylation of p42/p44); Homo sapiens [James 2005]
- medicine (fibrinogenolytic properties make the enzyme applicable for biochemical research and drug development on thrombolytic therapy); Deinagkistrodon acutus [Li 2018]
- medicine (in cell cultures of HUVEC and HPAEC cells, low concentrations of thrombin or of receptor PAR-1 agonist peptide induce significant anti-inflammatory activities. Relatively high concentration of thrombin or of PAR-1 agonist peptide show pro-inflammatory activities. The direct anti-inflammatory effects of low concentrations of thrombin are dependent on the activation of PAR-1 and PI3 kinase); Homo sapiens [Bae 2009a]
- medicine (in patients with acute ST-segment elevation myocardial infarction who have received tenecteplase together with aspirin and heparin, thrombin-antithrombin complexes correlate with tissue factor activity associated with microparticles, and correlates with soluble platelet glycoprotein. Fibrinolysis failure in acute ST-segment elevation myocardial infarction is characterized by a higher procoagulant state associated with tissue factor activity associated with microparticles and lower plasmin generation); Homo sapiens [Huisse 2009]
- medicine (in patients with first spontaneous venous thromboembolism, high endogenous thrombin potential confers an 1.6fold increased risk of recurrence, and risk of recurrence is 2.8fold higher among patients with both high endogenous thrombin potential and high fibrin D-dimer); Homo sapiens [Eichinger 2008]
- medicine (in patients with rheumatoid arthritis, citrullinated fibrin and fibrinogen are present in the synovium. Citrullinated fibrinogen is not a substrate for thrombin and may be associated with the pathophysiology of rheumatoid arthritis); Homo sapiens [Okumura 2009]
- medicine (mechanism of high affinity fibrinogen binding and cleavage in Staphylococcus aureus mediated endocarditis); Homo sapiens [Panizzi 2006]
- medicine (placentas from pregnancies complicated by preterm preeclampsia have a significantly higher frequency of strong receptor PAR-1 expression than placentas from women with spontaneous pre-term labour. Role for PAR-1 as a mediator of the effect of thrombin on coagulation and inflammation in preeclampsia. The effects of thrombin in preeclampsia are due to increased thrombin generation and higher expression of PAR-1); Homo sapiens [Erez 2008]
- medicine (rabbits receiving infusions with recombinant hirudin containing the RGD motif, which competitively inhibits the binding of fibrinogen to GP IIb/IIIa on platelets, have prolonged thrombin time, prothrombin time. and activated partial thromboplastin time which are similar to that of wild-type hirudin. In addition, recombinant RGD-hirudin is capable of inhibiting platelet aggregation and is two to three times more effective than wild-type hirudin in preventing thrombosis); Oryctolagus cuniculus [Mo 2008]
- medicine (the enzyme can be engineered to function in vivo as a potent anticoagulant that may possess a superior therapeutic profile with reduced potential for bleeding complications); Homo sapiens [Gibbs 1995]
- medicine (thrombin activation is not related to the measured thrombus surface area or thrombus volume in patients with abdominal aortic aneurysms); Homo sapiens [Koelbel 2010]
- medicine (thrombin augments the contractility of uterine smooth muscle cell and immortalized myometrial smooth muscle cell collagen gels. The effect is inhibited by thrombin inhibitor hirudin. Thrombin-induced collagen contractility results in activation of thrombin receptor F2R); Homo sapiens [Fitzgibbon 2009]
- medicine (thrombin inhibition by argatroban improves neurological outcomes and provides neuroprotection against acute events after subarachnoid hemorrhage such as blood-brain barrier disruption, brain edema, and cell death); Rattus norvegicus [Sugawara 2009]
- medicine (treatment of adults with one or more mild or moderate bleeding sites not manageable by conventional modalities during elective cardiovascular, neurologic, or general surgey procedures with human or bovine thrombin, applied topically with an absorbable gelatin sponge. The proportions of patients achieving hemostasis within 10 min, 6 min or 3 min were equivalent for human and bovine thrombin.12.7% of patients who received bovine thrombin demonstrated seroconversion compared with 3.3% of the patients who received human thrombin); Bos taurus [Doria 2008]
- medicine (treatment of adults with one or more mild or moderate bleeding sites not manageable by conventional modalities during elective cardiovascular, neurologic, or general surgey procedures with human or bovine thrombin, applied topically with an absorbable gelatin sponge. The proportions of patients achieving hemostasis within 10 min, 6 min or 3 min were equivalent for human and bovine thrombin.12.7% of patients who received bovine thrombin demonstrated seroconversion compared with 3.3% of the patients who received human thrombin. None of the patients in the human thrombin group developed seroconversion for anti-human thrombin or anti-human factor V/Va antibodies); Homo sapiens [Doria 2008]
- medicine (treatment of iatrogenic pseudoaneurisms of the trunk by injection of 765 IU thrombin. Both percutaneous and endoluminal techniques are technically feasible and safe but the questioning of dosage and long-term results need further experiences); Homo sapiens [Schellhammer 2008]
- medicine (treatment of pigs that underwent mid-left anterior descending coronary artery occlusion followed by reperfusion with saline vehicle or thrombin fragment TP508, i.e. chrysalin as a bolus into the ischemic period followed by continuous intravenous infusion. Endothelium-dependent coronary microvascular relaxation is greater in the TP508 group and associated with higher endothelial nitric oxide synthase phosphorylation. Both infarct size and TUNEL staining is decreased in the TP508 group compared with the saline control group. ession of cell survival proteins B-cell lymphoma and heat shock protein-73 is higher in the TB508 group. Expression of cell death-signaling proteins polyadenosine-diphosphate-ribose polymerase, cleaved polyadenosine-diphosphate-ribose polymerase, and B-cell lymphoma2/adenovirus E1B 19 kDa-interacting protein is significantly higher in the TB508 group in the ischemic territory); Sus scrofa [Osipov 2009]
- medicine (when endothelial protein C receptor is ligated by protein C, the cleavage of receptor PAR-1 by thrombin initiates antiinflammatory responses, thus leading to activation of Rac I and inhibition of RhoA and nuclear factor kappaB signaling cascades); Homo sapiens [Bae 2009b]
- medicine examination of the effect of thrombin on tumor cell cycle activation and spontaneous growth in synchronized serum-starved tumor cell lines and a model of spontaneous prostate cancer development in TRAMP mice expressing the SV40 Large T Antigen under the control of the prostate-specific probasin promoter, leading to the spontaneous development of prostate cancer and metastasis. Prostate LNCaP cells arrested in G0 and treated with thrombin or serum reveal a 48- and 29-fold increase in S phase cells, respectively, at 8 hours. Addition of thrombin, PAR-1 agonist TFLLRN, or serum down-regulates the inhibitory cell cycle regulator p27Kip1 with concomitant induction of Skp2, cyclin D1, and cyclin A with similar kinetics. LNCaP p27Kip1-transfected cells or Skp2 knockdown cells are refractory to thrombin-induced cell cycle activation. Repetitive thrombin injection enhances prostate tumor volume 6- to 8-fold. Repetitive hirudin injection, a specific potent antithrombin, decreases tumor volume 13- to 24fold; Homo sapiens [Hu 2009b]
- nutrition (comparison of anticoagulation response to thrombin inhibitors ximelagatran and warfarin in rats on a normal diet to those on a vitamin K deficient diet. Ximelagatran and warfarin increase prothrombin time, activated partial thromboplastin time and ecarin clotting time in rats on normal diet. Vitamin K deficient diet alone causes modest increases in prothrombin time, activated partial thromboplastin time and ecarin clotting time. The anticoagulant activity of both ximelagatran and warfarin is significantly greater in rats on vitamin K deficient diet compared to those on normal diet. Thrombin activity is reduced by both ximelagatran and warfarin to 58% and 44%, respectively, in rats on normal diet. Thrombin activity is virtually abolished by both drugs in rats on vitamin K deficient diet); Rattus norvegicus [Kamali 2009]
- synthesis (preparation of thrombin from human plasma. Isolation of prothrombin is followed by activation to thrombin and further purification, process is suitable for large-scale production with a high degree of virus safety); Homo sapiens [Aizawa 2008]
- synthesis (production of recombinant human prethrombin-2 in mouse myeloma cells, activation by recombinant ecarin and purification by affinity chromatography. Yield is about 70%, product is indistinguishable from plasma-derived enzyme); Homo sapiens [Yonemura 2004]
- synthesis (use of thrombin as enhancer in polymerase chain reaction. Presence of bovine thrombin is exceptionally effective at preventing the formation of primer dimers and enhancing the formation of the desired polymerase chain reaction products. The PCR enhancement effects of thrombin apply to low-copy synthetic single-stranded DNAs, synthetic ssDNA pools, human genomic DNA, or hepatitis B virus genomic DNA. Thrombin is also able to effectively relieve PCR inhibition by nanomaterial inhibitors such as gold nanoparticles and graphene oxide. Compared with bovine serum albumin, thrombin is more effective and requires concentrations 18-178 times less than that of serum albumin to achieve a similar level of PCR enhancement); Bos taurus [Zhang 2014]

References:
[Gibbs 1995] Gibbs, C.S.; Coutre, S.E.; Tsiang, M.; Li, W.X.; Jain, A.K.; Dunn, K.E.; Law, V.S.; Mao, C.T.; Matsumura, S.Y.; Mejza, S.J.; Paborsky, L.R.; Leung, L.L.K. Conversion of thrombin into an anticoagulant by protein engineering (1995), Nature, 378, 413-416.
[Lopez 2003] Lopez, M.; Mende, K.; Steinmetzer, T.; Nowak, G. Cloning, purification and biochemical characterization of dipetarudin, a new chimeric thrombin inhibitor (2003), J. Chromatogr. B, 786, 73-80.
[Weitz 2003] Weitz, J.I. A novel approach to thrombin inhibition (2003), Thromb. Res., 109 Suppl 1, S17-22.
[Nogami 2005a] Nogami, K.; Zhou, Q.; Wakabayashi, H.; Fay, P.J. Thrombin-catalyzed activation of factor VIII with His substituted for Arg372 at the P1 site (2005), Blood, 105, 4362-4368.
[James 2005] James, C.; Collison, D.J.; Duncan, G. Characterization and functional activity of thrombin receptors in the human lens (2005), Invest. Ophthalmol. Vis. Sci., 46, 925-932.
[Yonemura 2004] Yonemura, H.; Imamura, T.; Soejima, K.; Nakahara, Y.; Morikawa, W.; Ushio, Y.; Kamachi, Y.; Nakatake, H.; Sugawara, K.; Nakagaki, T.; Nozaki, C. Preparation of recombinant alpha-thrombin: high-level expression of recombinant human prethrombin-2 and its activation by recombinant ecarin (2004), J. Biochem., 135, 577-582.
[Panizzi 2006] Panizzi, P.; Friedrich, R.; Fuentes-Prior, P.; Richter, K.; Bock, P.E.; Bode, W. Fibrinogen substrate recognition by staphylocoagulase.(pro)thrombin complexes (2006), J. Biol. Chem., 281, 1179-1187.
[Pajdak 2004] Pajdak, W.; Radwan, J.; Guzik, T.J. Cleavage of prothrombin bound in immune complexes results in high thrombin enzymatic activity (2004), J. Physiol. Pharmacol., 55, 477-484.
[Rowe 2007] Rowe, S.L.; Lee, S.; Stegemann, J.P. Influence of thrombin concentration on the mechanical and morphological properties of cell-seeded fibrin hydrogels (2007), Acta Biomater., 3, 59-67.
[Rock 2007] Rock, G.; Neurath, D.; Semple, E.; Harvey, M.; Freedman, M. Preparation and characterization of human thrombin for use in a fibrin glue (2007), Transfus. Med., 17, 187-191.
[Hu 2009a] Hu, J.; Zheng, P.C.; Jiang, J.H.; Shen, G.L.; Yu, R.Q.; Liu, G.K. Electrostatic interaction based approach to thrombin detection by surface-enhanced Raman spectroscopy (2009), Anal. Chem., 81, 87-93.
[Kamali 2009] Kamali, F.; Wood, P.; Ward, A. Vitamin K deficiency amplifies anticoagulation response to ximelagatran: possible implications for direct thrombin inhibitors and their clinical safety (2009), Ann. Hematol., 88, 141-149.
[Osipov 2009] Osipov, R.M.; Bianchi, C.; Clements, R.T.; Feng, J.; Liu, Y.; Xu, S.H.; Robich, M.P.; Wagstaff, J.; Sellke, F.W. Thrombin fragment (TP508) decreases myocardial infarction and apoptosis after ischemia reperfusion injury (2009), Ann. Thorac. Surg., 87, 786-793.
[Rahgozar 2008] Rahgozar, S.; Giannakopoulos, B.; Yan, X.; Wei, J.; Cheng Qi, J.; Gemmell, R.; Krilis, S.A. beta2-Glycoprotein I protects thrombin from inhibition by heparin cofactor II: potentiation of this effect in the presence of anti-beta2-glycoprotein I autoantibodies (2008), Arthritis Rheum., 58, 1146-1155.
[Kang 2008] Kang, Y.; Feng, K.J.; Chen, J.W.; Jiang, J.H.; Shen, G.L.; Yu, R.Q. Electrochemical detection of thrombin by sandwich approach using antibody and aptamer (2008), Bioelectrochemistry, 73, 76-81.
[Chao 2009] Chao, J.; Huang, W.Y.; Wang, J.; Xiao, S.J.; Tang, Y.C.; Liu, J.N. Click-chemistry-conjugated oligo-angiomax in the two-dimensional DNA lattice and its interaction with thrombin (2009), Biomacromolecules, 10, 877-883.
[Centi 2008] Centi, S.; Messina, G.; Tombelli, S.; Palchetti, I.; Mascini, M. Different approaches for the detection of thrombin by an electrochemical aptamer-based assay coupled to magnetic beads (2008), Biosens. Bioelectron., 23, 1602-1609.
[Hu 2009b] Hu, L.; Ibrahim, S.; Liu, C.; Skaar, J.; Pagano, M.; Karpatkin, S. Thrombin induces tumor cell cycle activation and spontaneous growth by down-regulation of p27Kip1, in association with the up-regulation of Skp2 and MiR-222 (2009), Cancer Res., 69, 3374-3382.
[Schellhammer 2008] Schellhammer, F.; Steinhaus, D.; Cohnen, M.; Hoppe, J.; Moedder, U.; Fuerst, G. Minimally invasive therapy of pseudoaneurysms of the trunk: application of thrombin (2008), Cardiovasc. Intervent. Radiol., 31, 535-541.
[Alexandru 2008] Alexandru, N.; Constantin, A.; Popov, D. Carbonylation of platelet proteins occurs as consequence of oxidative stress and thrombin activation, and is stimulated by ageing and type 2 diabetes (2008), Clin. Chem. Lab. Med., 46, 528-536.
[Eichinger 2008] Eichinger, S.; Hron, G.; Kollars, M.; Kyrle, P.A. Prediction of recurrent venous thromboembolism by endogenous thrombin potential and D-dimer (2008), Clin. Chem., 54, 2042-2048.
[Okumura 2009] Okumura, N.; Haneishi, A.; Terasawa, F. Citrullinated fibrinogen shows defects in FPA and FPB release and fibrin polymerization catalyzed by thrombin (2009), Clin. Chim. Acta, 401, 119-123.
[Doria 2008] Doria, C.; Fischer, C.P.; Wood, C.G.; Li, P.M.; Marra, S.; Hart, J. Phase 3, randomized, double-blind study of plasma-derived human thrombin versus bovine thrombin in achieving hemostasis in patients undergoing surgery (2008), Curr. Med. Res. Opin., 24, 785-794.
[Kashyap 2009] Kashyap, V.S.; Ginsberg, J.S.; Davidson, B.L.; Comp, P.C.; Francis, C.W.; Friedman, R.J.; Huo, M.H.; Lieberman, J.R.; Muntz, J.E.; Raskob, G.E.; Clements, M.L.; Hantel, S.; Schnee, J.M.; Caprini, J.A. Oral thrombin inhibitor dabigatran etexilate vs North American enoxaparin regimen for prevention of venous thromboembolism after knee arthroplasty surgery (2009), J. Arthroplasty, 24, 1-9.
[Bae 2009a] Bae, J.S.; Kim, Y.U.; Park, M.K.; Rezaie, A.R. Concentration dependent dual effect of thrombin in endothelial cells via Par-1 and Pi3 Kinase (2009), J. Cell. Physiol., 219, 744-751.
[Song 2009] Song, M.; Zhang, Y.; Li, T.; Wang, Z.; Yin, J.; Wang, H. Highly sensitive detection of human thrombin in serum by affinity capillary electrophoresis/laser-induced fluorescence polarization using aptamers as probes (2009), J. Chromatogr. A, 1216, 873-878.
[Erez 2008] Erez, O.; Romero, R.; Kim, S.S.; Kim, J.S.; Kim, Y.M.; Wildman, D.E.; Than, N.G.; Mazaki-Tovi, S.; Gotsch, F.; Pineles, B.; Kusanovic, J.P.; Espinoza, J.; Mittal, P.; Mazor, M.; Hassan, S.S.; Kim, C.J. Over-expression of the thrombin receptor (PAR-1) in the placenta in preeclampsia: a mechanism for the intersection of coagulation and inflammation (2008), J. Matern. Fetal. Neonatal. Med., 21, 345-355.
[Curzio 2008] Curzio, K.M.; Cheng-Lai, A.; Kheyfets, V.; Sinnet, M.; Billett, H.H. A comparison of direct thrombin inhibitors in the treatment of heparin-induced thrombocytopenia: a single institution experience (2008), J. Thromb. Thrombolysis, 28, 117-123.
[Mo 2008] Mo, W.; Zhang, Y.L.; Chen, H.S.; Wang, L.S.; Song, H.Y. A novel hirudin derivative characterized with anti-platelet aggregations and thrombin inhibition (2008), J. Thromb. Thrombolysis, 28, 230-237.
[Cho 2008] Cho, H.; Baker, B.R.; Wachsmann-Hogiu, S.; Pagba, C.V.; Laurence, T.A.; Lane, S.M.; Lee, L.P.; Tok, J.B. Aptamer-based SERRS sensor for thrombin detection (2008), Nano Lett., 8, 4386-4390.
[Fitzgibbon 2009] Fitzgibbon, J.; Morrison, J.J.; Smith, T.J.; OBrien, M. Modulation of human uterine smooth muscle cell collagen contractility by thrombin, Y-27632, TNF alpha and indomethacin (2009), Reprod. Biol. Endocrinol., 7, 2-2.
[Sugawara 2009] Sugawara, T.; Jadhav, V.; Ayer, R.; Chen, W.; Suzuki, H.; Zhang, J.H. Thrombin inhibition by argatroban ameliorates early brain injury and improves neurological outcomes after experimental subarachnoid hemorrhage in rats (2009), Stroke, 40, 1530-1532.
[De Smedt 2009] De Smedt, E.; Wagenvoord, R.; Coen Hemker, H. The technique of measuring thrombin generation with fluorogenic substrates: 3. The effects of sample dilution (2009), Thromb. Haemost., 101, 165-170.
[Bae 2009b] Bae, J.S.; Rezaie, A.R. Thrombin inhibits nuclear factor kappaB and RhoA pathways in cytokine-stimulated vascular endothelial cells when EPCR is occupied by protein C (2009), Thromb. Haemost., 101, 513-520.
[Huisse 2009] Huisse, M.G.; Ajzenberg, N.; Feldman, L.; Guillin, M.C.; Steg, P.G. Microparticle-linked tissue factor activity and increased thrombin activity play a potential role in fibrinolysis failure in ST-segment elevation myocardial infarction (2009), Thromb. Haemost., 101, 734-740.
[Aizawa 2008] Aizawa, P.; Winge, S.; Karlsson, G. Large-scale preparation of thrombin from human plasma (2008), Thromb. Res., 122, 560-567.
[Koelbel 2010] Koelbel, T.; Donath, T.; Strandberg, K.; Flondell-Site, D.; Kuehme, T.; Gottsaeter, A.; Lindblad, B. Is increased thrombin activation in patients with abdominal aortic aneurysms dependent on area or volume of aneurysm thrombus mass? (2010), Angiology, 61, 113-118.
[Liu 2015] Liu, Y.; Liu, N.; Ma, X.; Li, X.; Ma, J.; Li, Y.; Zhou, Z.; Gao, Z. Highly specific detection of thrombin using an aptamer-based suspension array and the interaction analysis via microscale thermophoresis (2015), Analyst, 140, 2762.
[Zhang 2014] Zhang, Y.; Li, X.; Zou, R.; Xue, Y.; Lou, X.; He, M. Bovine thrombin enhances the efficiency and specificity of polymerase chain reaction (2014), Biotechniques, 57, 289-294.
[Plavsa 2018] Plavsa, J.J.; Rezacova, P.; Kugler, M.; Pachl, P.; Brynda, J.; Voburka, Z.; Celic, A.; Petri, E.T.; Skerlova, J. In situ proteolysis of an N-terminal His tag with thrombin improves the diffraction quality of human aldo-keto reductase 1C3 crystals (2018), Acta Crystallogr. Sect. F, 74, 300-306 .
[Li 2018] Li, A.; Zhang, C.; Wang, J.; Wang, J.; Jiang, H.; Li, J.; Ma, X.; Zhang, W.; Lu, Y. Cloning, expression, purification and bioactivity evaluation of a thrombin-like enzyme from Deinagkistrodon acutus venom gland library (2018), Biotechnol. Lett., 40, 93-102 .
[Dolot 2018] Dolot, R.; Lam, C.H.; Sierant, M.; Zhao, Q.; Liu, F.W.; Nawrot, B.; Egli, M.; Yang, X. Crystal structures of thrombin in complex with chemically modified thrombin DNA aptamers reveal the origins of enhanced affinity (2018), Nucleic Acids Res., 46, 4819-4830 .
[Arumugam 2016] Arumugam, J.; Bukkapatnam, S.T.; Narayanan, K.R.; Srinivasa, A.R. Random forests are able to identify differences in clotting dynamics from kinetic models of thrombin generation (2016), PLoS ONE, 11, e0153776 .